# ATIAS_0.3NETWORK_CLUSTER_16

Organism: Arabidopsis thaliana
Source: PlantGSEA

Enriched GO terms: None  from  Atias et al. BMC Syst Biol. 2009; 3: 86

Genes (31):
- BCB (blue-copper-binding protein)
- LRR XI-23 (Leucine-rich receptor-like protein kinase family protein)
- AT1G76970 (Target of Myb protein 1)
- AT3G54150 (S-adenosyl-L-methionine-dependent methyltransferases superfamily protein)
- AT1G49050 (Eukaryotic aspartyl protease family protein)
- MPK11 (MAP kinase 11)
- AT4G23470 (PLAC8 family protein)
- AT5G19240 (Glycoprotein membrane precursor GPI-anchored)
- SCL13 (SCARECROW-like 13)
- AT3G09830 (Protein kinase superfamily protein)
- AT1G55450 (S-adenosyl-L-methionine-dependent methyltransferases superfamily protein)
- BGL2 (beta-1,3-glucanase 2)
- AT5G52750 (Heavy metal transport/detoxification superfamily protein)
- ACA.l (autoinhibited Ca2+/ATPase II)
- WRKY18 (WRKY DNA-binding protein 18)
- AT5G10695 (methionyl-tRNA synthetase)
- CRK10 (cysteine-rich RLK (RECEPTOR-like protein kinase) 10)
- AT1G72900 (Toll-Interleukin-Resistance (TIR) domain-containing protein)
- AT4G08850 (Leucine-rich repeat receptor-like protein kinase family protein)
- MPK3 (mitogen-activated protein kinase 3)
- CYP81D8 (cytochrome P450, family 81, subfamily D, polypeptide 8)
- HSF A4A (heat shock transcription factor A4A)
- TET8 (tetraspanin8)
- AT5G10760 (Eukaryotic aspartyl protease family protein)
- Kin3 (Protein kinase superfamily protein)
- AT3G52800 (A20/AN1-like zinc finger family protein)
- AT2G18690 (uncharacterized protein)
- AT1G19380 (sugar, putative (DUF1195))
- RLP23 (receptor like protein 23)
- CYP71B23 (cytochrome P450, family 71, subfamily B, polypeptide 23)
- PNP-A (plant natriuretic peptide A)

Collection: other
